ganoderic acid A
Mus musculus, Comparative Toxicogenomics Database, MeSH C515005

Interactions in context:
- [Dietary Fats co-treated with ganoderic acid A] affects the expression of ACACA mRNA (PMID 29852127)
- [Dietary Fats co-treated with ganoderic acid A] affects the expression of ACLY mRNA (PMID 29852127)
- [Dietary Fats co-treated with ganoderic acid A] affects the expression of ACOX1 mRNA (PMID 29852127)
- ganoderic acid A inhibits the reaction [Lipopolysaccharides results in increased expression of ACP5 protein] (PMID 39111524)
- [Dietary Fats co-treated with ganoderic acid A] affects the expression of ACSS2 mRNA (PMID 29852127)
- ganoderic acid A inhibits the reaction [Carbon Tetrachloride results in increased expression of ACTA2 protein] (PMID 34029542)
- [Dietary Fats co-treated with ganoderic acid A] affects the expression of ADIPOQ mRNA (PMID 29852127)
- ganoderic acid A inhibits the reaction [Cyclophosphamide results in increased expression of BAX protein] (PMID 30506662)
- ganoderic acid A inhibits the reaction [Cyclophosphamide results in decreased expression of BCL2 protein] (PMID 30506662)
- ganoderic acid A inhibits the reaction [Cyclophosphamide results in increased expression of CASP3 protein] (PMID 30506662)
- ganoderic acid A inhibits the reaction [Cyclophosphamide results in increased expression of CASP9 protein] (PMID 30506662)
- ganoderic acid A inhibits the reaction [Lipopolysaccharides results in increased expression of CAT mRNA] (PMID 39111524)
- [Dietary Fats co-treated with ganoderic acid A] affects the expression of CPT1A mRNA (PMID 29852127)
- [Dietary Fats co-treated with ganoderic acid A] affects the expression of FADS2 mRNA (PMID 29852127)
- [Dietary Fats co-treated with ganoderic acid A] affects the expression of FASN mRNA (PMID 29852127)
- [Dietary Fats co-treated with ganoderic acid A] affects the expression of FDPS mRNA (PMID 29852127)
- [Dietary Fats co-treated with ganoderic acid A] affects the expression of G6PD mRNA (PMID 29852127)
- [Dietary Fats co-treated with ganoderic acid A] affects the expression of GK mRNA (PMID 29852127)
- ganoderic acid A inhibits the reaction [Cyclophosphamide results in increased activity of GPT protein] (PMID 30506662)
- ganoderic acid A inhibits the reaction [Dietary Fats results in increased expression of GPT protein] (PMID 29852127)
- [Dietary Fats co-treated with ganoderic acid A] affects the expression of HMGCR mRNA (PMID 29852127)
- [Dietary Fats co-treated with ganoderic acid A] affects the expression of HMGCS1 mRNA (PMID 29852127)
- ganoderic acid A inhibits the reaction [Cyclophosphamide results in increased expression of IL1B protein] (PMID 30506662)
- ganoderic acid A inhibits the reaction [Lipopolysaccharides results in increased expression of IL1B mRNA] (PMID 39111524)
- ganoderic acid A inhibits the reaction [Carbon Tetrachloride results in increased expression of IL6 protein] (PMID 34029542)
- ganoderic acid A inhibits the reaction [Cyclophosphamide results in increased expression of IL6 protein] (PMID 30506662)
- [Dietary Fats co-treated with ganoderic acid A] affects the expression of INSIG2 mRNA (PMID 29852127)
- [Dietary Fats co-treated with ganoderic acid A] affects the expression of IRS1 mRNA (PMID 29852127)
- [Dietary Fats co-treated with ganoderic acid A] affects the expression of IRS2 mRNA (PMID 29852127)
- ganoderic acid A inhibits the reaction [Carbon Tetrachloride results in increased phosphorylation of JAK2 protein] (PMID 34029542)
- [Dietary Fats co-treated with ganoderic acid A] affects the expression of LDLR mRNA (PMID 29852127)
- [Dietary Fats co-treated with ganoderic acid A] affects the expression of LEP mRNA (PMID 29852127)
- ganoderic acid A inhibits the reaction [Carbon Tetrachloride results in increased phosphorylation of MSN protein] (PMID 34029542)
- ganoderic acid A inhibits the reaction [Cyclophosphamide results in increased phosphorylation of NFKBIA protein] (PMID 30506662)
- [Dietary Fats co-treated with ganoderic acid A] affects the expression of PPARG mRNA (PMID 29852127)
- ganoderic acid A inhibits the reaction [Carbon Tetrachloride results in increased phosphorylation of RELA protein] (PMID 34029542)
- ganoderic acid A inhibits the reaction [Cyclophosphamide results in increased phosphorylation of RELA protein] (PMID 30506662)
- ganoderic acid A inhibits the reaction [Carbon Tetrachloride results in increased expression of RHOA protein] (PMID 34029542)
- ganoderic acid A inhibits the reaction [Lipopolysaccharides results in decreased expression of RUNX2 mRNA] (PMID 39111524)
- [Dietary Fats co-treated with ganoderic acid A] affects the expression of SCAP mRNA (PMID 29852127)
- [Dietary Fats co-treated with ganoderic acid A] affects the expression of SCD1 mRNA (PMID 29852127)
- ganoderic acid A inhibits the reaction [Carbon Tetrachloride results in increased phosphorylation of SMAD3 protein] (PMID 34029542)
- ganoderic acid A inhibits the reaction [Lipopolysaccharides results in decreased expression of SOD2 mRNA] (PMID 39111524)
- ganoderic acid A inhibits the reaction [Lipopolysaccharides results in decreased expression of SOD2 protein] (PMID 39111524)
- ganoderic acid A inhibits the reaction [Lipopolysaccharides results in decreased expression of SP7 mRNA] (PMID 39111524)
- [Dietary Fats co-treated with ganoderic acid A] affects the expression of SREBF1 mRNA (PMID 29852127)
- [Dietary Fats co-treated with ganoderic acid A] affects the expression of SREBF1 protein (PMID 29852127)
- [Dietary Fats co-treated with ganoderic acid A] affects the expression of SREBF2 mRNA (PMID 29852127)
- [Dietary Fats co-treated with ganoderic acid A] affects the expression of SREBF2 protein (PMID 29852127)
- ganoderic acid A inhibits the reaction [Carbon Tetrachloride results in increased phosphorylation of STAT3 protein] (PMID 34029542)
- ganoderic acid A inhibits the reaction [Carbon Tetrachloride results in increased expression of TGFB1 protein] (PMID 34029542)
- ganoderic acid A inhibits the reaction [Carbon Tetrachloride results in increased expression of TNF protein] (PMID 34029542)
- ganoderic acid A inhibits the reaction [Cyclophosphamide results in increased expression of TNF protein] (PMID 30506662)
- ganoderic acid A inhibits the reaction [Lipopolysaccharides results in increased expression of TNF mRNA] (PMID 39111524)
- ganoderic acid A inhibits the reaction [Lipopolysaccharides results in increased expression of TNF protein] (PMID 39111524)
- ganoderic acid A inhibits the reaction [Carbon Tetrachloride results in decreased expression of TXN protein] (PMID 34029542)
- ganoderic acid A inhibits the reaction [Cyclophosphamide results in decreased expression of TXN protein] (PMID 30506662)
- ganoderic acid A inhibits the reaction [Cyclophosphamide results in increased expression of TXNIP protein] (PMID 30506662)
- [Dietary Fats co-treated with ganoderic acid A] affects the expression of UCP1 mRNA (PMID 29852127)
- [Dietary Fats co-treated with ganoderic acid A] affects the expression of UCP2 mRNA (PMID 29852127)

Effects on cell and tissue processes:
- ganoderic acid A inhibits the reaction [Lipopolysaccharides results in decreased alkaline phosphatase activity], in Skull, Osteoblasts, Cell Line, Transformed (PMID 39111524)
- ganoderic acid A inhibits the reaction [Lipopolysaccharides results in decreased bone mineralization], in Skull, Osteoblasts, Cell Line, Transformed (PMID 39111524)
- ganoderic acid A inhibits the reaction [Lipopolysaccharides results in decreased cell population proliferation], in Skull, Osteoblasts, Cell Line, Transformed (PMID 39111524)
- ganoderic acid A inhibits the reaction [Dietary Fats results in increased cholesterol biosynthetic process], in Serum (PMID 29852127)
- ganoderic acid A inhibits the reaction [Dietary Fats results in increased cholesterol biosynthetic process], in Liver (PMID 29852127)
- ganoderic acid A inhibits the reaction [[Carbon Tetrachloride affects creatinine metabolic process] which results in increased abundance of Creatinine], in Serum (PMID 34029542)
- ganoderic acid A inhibits the reaction [[Lipopolysaccharides results in increased detection of oxidative stress] which affects regulation of mitochondrial membrane potential], in Skull, Osteoblasts, Cell Line, Transformed, Mitochondria (PMID 39111524)
- ganoderic acid A inhibits the reaction [[[Lipopolysaccharides results in increased detection of oxidative stress] which affects regulation of mitochondrial membrane potential] which results in increased membrane depolarization], in Skull, Osteoblasts, Cell Line, Transformed, Mitochondria (PMID 39111524)
- ganoderic acid A inhibits the reaction [[Lipopolysaccharides results in increased detection of oxidative stress] which results in increased abundance of 5-(6'-triphenylphosphoniumhexyl)-5,6-dihydro-6-phenyl-3,8-phenanthridinediammine], in Skull, Osteoblasts, Cell Line, Transformed, Mitochondria (PMID 39111524)
- ganoderic acid A inhibits the reaction [[Lipopolysaccharides results in increased detection of oxidative stress] which results in increased abundance of Reactive Oxygen Species], in Skull, Osteoblasts, Cell Line, Transformed (PMID 39111524)
- ganoderic acid A inhibits the reaction [[Lipopolysaccharides results in increased detection of oxidative stress] which results in increased membrane depolarization], in Skull, Osteoblasts, Cell Line, Transformed, Mitochondria (PMID 39111524)
- ganoderic acid A inhibits the reaction [[Carbon Tetrachloride affects glutathione metabolic process] which results in decreased abundance of Glutathione], in Kidney (PMID 34029542)
- ganoderic acid A inhibits the reaction [Carbon Tetrachloride results in decreased glutathione peroxidase activity], in Kidney (PMID 34029542)
- ganoderic acid A inhibits the reaction [Carbon Tetrachloride results in increased inflammatory response], in Kidney (PMID 34029542)
- ganoderic acid A inhibits the reaction [Cyclophosphamide results in increased L-aspartate:2-oxoglutarate aminotransferase activity], in Serum (PMID 30506662)
- ganoderic acid A inhibits the reaction [Cyclophosphamide results in increased leukocyte migration involved in inflammatory response], in Liver (PMID 30506662)
- ganoderic acid A inhibits the reaction [[Carbon Tetrachloride affects lipid catabolic process] which results in increased abundance of Malondialdehyde], in Kidney (PMID 34029542)
- ganoderic acid A inhibits the reaction [Dietary Fats results in increased lipid droplet formation], in Liver (PMID 29852127)
- ganoderic acid A inhibits the reaction [Carbon Tetrachloride results in increased necrotic cell death], in Kidney (PMID 34029542)
- ganoderic acid A inhibits the reaction [Cyclophosphamide results in increased necrotic cell death], in Liver, Hepatocytes (PMID 30506662)
- ganoderic acid A inhibits the reaction [Lipopolysaccharides results in increased osteoclast differentiation], in RAW 264.7 Cells (PMID 39111524)
- ganoderic acid A inhibits the reaction [[Lipopolysaccharides results in increased osteoclast differentiation] which results in increased expression of ACP5 protein], in RAW 264.7 Cells (PMID 39111524)
- ganoderic acid A inhibits the reaction [Dietary Fats affects regulation of cell size], in Adipose Tissue, White, Adipocytes (PMID 29852127)
- ganoderic acid A inhibits the reaction [Dietary Fats affects regulation of cell size], in Adipose Tissue, Brown, Adipocytes (PMID 29852127)
- ganoderic acid A inhibits the reaction [Carbon Tetrachloride results in decreased superoxide dismutase activity], in Kidney (PMID 34029542)
- ganoderic acid A inhibits the reaction [Dietary Fats results in increased triglyceride biosynthetic process], in Serum (PMID 29852127)
- ganoderic acid A inhibits the reaction [Dietary Fats results in increased triglyceride biosynthetic process], in Liver (PMID 29852127)
- ganoderic acid A inhibits the reaction [[Carbon Tetrachloride affects urate metabolic process] which results in increased abundance of Uric Acid], in Serum (PMID 34029542)
- ganoderic acid A inhibits the reaction [[Carbon Tetrachloride affects urea metabolic process] which results in increased abundance of Urea], in Serum (PMID 34029542)
